PLDBETA2, phospholipase D beta 2 (Arabidopsis thaliana)
=======================================================

Lipid-related gene in the LIPID MAPS Proteome Database (LMP010873). Gene ID 826673. UniProt O23078.

Synonyms: F5I10.13; phospholipase D beta 2; PLDBETA2
Alternate names: phospholipase D beta 2
EC Number: 3.1.4.4
Summary: member of C2-PLD subfamily
Catalytic Activity: A phosphatidylcholine + H(2)O = choline + a phosphatidate.
Cofactor: Name=Ca(2+); Xref=ChEBI:CHEBI:29108; Note=Ca(2+). Requires micromolar level (PIP2-dependent).;
Enzyme Regulation: Inhibited by neomycin.
Function: Hydrolyzes glycerol-phospholipids at the terminal phosphodiesteric bond. Plays an important role in various cellular processes, including phytohormone action, vesicular trafficking, secretion, cytoskeletal arrangement, meiosis, tumor promotion, pathogenesis, membrane deterioration and senescence. Can use phosphatidylserine or N-acylphosphatidylethanolamine as substrates.
Induction: Activated by wounding, methyl jasmonate, heavy metal, osmotic and salt stresses.
Similarity: Belongs to the phospholipase D family. C2-PLD subfamily. {ECO:0000305}.
Similarity: Contains 1 C2 domain. {ECO:0000255 PROSITE- ProRule:PRU00041}.
Similarity: Contains 2 PLD phosphodiesterase domains. {ECO:0000255 PROSITE-ProRule:PRU00153}.
Subcellular Location: Cytoplasm {ECO:0000250}. Membrane {ECO:0000250}; Peripheral membrane protein {ECO:0000250}.
Tissue Specificity: Expressed in stems, and to a lower amount in leaves, flowers and siliques.
KEGG pathways: Endocytosis; Ether lipid metabolism; Glycerophospholipid metabolism
Reactome pathways: Synthesis of PG
GO function: calcium ion binding (IEA); N-acylphosphatidylethanolamine-specific phospholipase D activity (IEA); phospholipase D activity (IDA)
GO process: lipid catabolic process (IEA); phosphatidylcholine metabolic process (IEA)
GO component: cytoplasm (IEA); membrane (IEA)
Domains: C2 domain; Phospholipase D family; Phospholipase D, C-terminal; Phospholipase D, plant; Phospholipase D/Transphosphatidylase